deschlorosvetamycin A, svetamycin H, svetamycin A biosynthetic gene cluster from Streptomyces sp. (MIBiG BGC0002426)

Organism: Streptomyces sp. (NCBI taxon 1931)
Biosynthetic class: NRPS, Type I
Locus: MW810086.1
Annotation: completeness unknown, quality questionable.

Compounds
deschlorosvetamycin A: SMILES C[C@@H]1NC(=O)[C@H]2[C@@H](O)[C@@H](O)C=NN2C(=O)COC(=O)[C@](C)(CO)NC(=O)[C@@H]2CCCNN2C(=O)[C@H]2CCCNN2C1=O; database ids npatlas:NPA033078
svetamycin H: SMILES C[C@H](NC(=O)[C@H]1[C@@H](O)[C@@H](O)C=NN1C(=O)CO)C(=O)N1NC[C@@H](Cl)C[C@@H]1C(=O)N1NCCC[C@H]1C(=O)N[C@@](C)(CO)C(=O)O; database ids npatlas:NPA033079
svetamycin A: SMILES C[C@H]1C(=O)N2[C@H](C[C@@H](CN2)Cl)C(=O)N3[C@@H](CCCN3)C(=O)N[C@@](C(=O)OCC(=O)N4[C@@H]([C@@H]([C@@H](C=N4)O)O)C(=O)N1)(C)CO; database ids npatlas:NPA024236, pubchem:139591392, chemspider:78439459

Genes, in cluster order
QXL90809.1 (269 aa, + strand): hypothetical protein
QXL90810.1 (355 aa, + strand): hypothetical protein
QXL90811.1 (393 aa, + strand): hypothetical protein
QXL90812.1 (251 aa, + strand): L,D-transpeptidase
babR1 (QXL90813.1; 519 aa, + strand): sigma-70 family RNA polymerase sigma factor
babR2 (QXL90814.1; 356 aa, - strand): AsnC family transcriptional regulator. predicted role: regulatory
babT1 (QXL90815.1; 463 aa, + strand): MFS transporter. predicted role: transport
babA (QXL90816.1; 403 aa, + strand): amidohydrolase. predicted role: biosynthetic, additional
babR3 (QXL90817.1; 261 aa, + strand): DeoR/GlpR transcriptional regulator
babB (QXL90818.1; 125 aa, + strand): hypothetical protein
babC (QXL90819.1; 222 aa, + strand): NUDIX domain-containing protein
babD (QXL90820.1; 292 aa, + strand): NAD(P)-dependent oxidoreductase. predicted role: biosynthetic, additional
babO1 (QXL90821.1; 405 aa, - strand): cytochrome P450. predicted role: biosynthetic, additional; domains p450
babO2 (QXL90822.1; 539 aa, - strand): FAD-binding monooxygenase. predicted role: biosynthetic, additional
babM1 (QXL90823.1; 244 aa, + strand): methyltransferase. predicted role: biosynthetic, additional; domain order oMT
babO3 (QXL90824.1; 543 aa, - strand): FAD-dependent monooxygenase. predicted role: biosynthetic, additional
babM2 (QXL90825.1; 248 aa, - strand): methyltransferase. predicted role: biosynthetic, additional; domain order oMT
babR4 (QXL90826.1; 196 aa, - strand): TetR family transcriptional regulator. predicted role: regulatory
babT2 (QXL90827.1; 530 aa, + strand): MFS transporter. predicted role: transport
babE (QXL90828.1; 246 aa, + strand): glyoxalase
babM3 (QXL90829.1; 344 aa, - strand): O-methyltransferase. predicted role: biosynthetic, additional
babF (QXL90830.1; 232 aa, - strand): 3-oxoacyl-(acyl-carrier protein) reductase. predicted role: biosynthetic, additional; domain order PKS_KR
babT3 (QXL90831.1; 445 aa, - strand): potassium transporter. predicted role: transport
babH1 (QXL90832.1; 425 aa, - strand): halogenase. predicted role: biosynthetic, additional; domains DAO, Trp_halogenase
babG (QXL90833.1; 118 aa, - strand): cyclase. predicted role: biosynthetic, additional
babI (QXL90834.1; 163 aa, - strand): polyketide cyclase. predicted role: biosynthetic, additional; domain order Polyketide_cyc
babJ (QXL90835.1; 79 aa, - strand): putative acyl carrier protein. predicted role: biosynthetic, additional; domain order PP-binding
babK (QXL90836.1; 419 aa, - strand): keto-acyl synthase beta. predicted role: biosynthetic; domain order PKS_KS(Modular-KS)
babL (QXL90837.1; 421 aa, - strand): polyketide beta-ketoacyl synthase alpha. predicted role: biosynthetic; domain order PKS_KS(Iterative-KS)
babN (QXL90838.1; 133 aa, - strand): polyketide WhiE II. predicted role: biosynthetic, additional; domains MannoseP_isomer
babP (QXL90839.1; 225 aa, - strand): WhiE protein
babT4 (QXL90840.1; 491 aa, - strand): MFS transporter. predicted role: transport
babR5 (QXL90841.1; 221 aa, + strand): transcriptional regulator TetR family. predicted role: regulatory
babM4 (QXL90842.1; 351 aa, + strand): methyltransferase. predicted role: biosynthetic, additional
babR6 (QXL90843.1; 947 aa, - strand): LuxR family transcriptional regulator. predicted role: regulatory
babR7 (QXL90844.1; 633 aa, - strand): AfsR/SARP family transcriptional regulator. predicted role: regulatory
babO4 (QXL90845.1; 422 aa, - strand): RebP-like cytochrome P450. predicted role: biosynthetic, additional; domains p450
babQ (QXL90846.1; 1072 aa, - strand): chromopyrolic acid synthase. predicted role: biosynthetic; domains indsynth
babS (QXL90847.1; 487 aa, - strand): FAD-dependent oxidoreductase
babH2 (QXL90848.1; 529 aa, + strand): BabH2 tryptophan 7-halogenase. predicted role: biosynthetic, additional; domains Trp_halogenase
babU (QXL90849.1; 175 aa, + strand): flavin reductase family protein. predicted role: biosynthetic, additional
babV (QXL90850.1; 227 aa, - strand): alpha/beta hydrolase. predicted role: biosynthetic, additional; domains Abhydrolase_6, PF00561
babW (QXL90851.1; 162 aa, - strand): SnoaL-like domain-containing protein. predicted role: biosynthetic, additional; domains PF07366
babX (QXL90852.1; 315 aa, - strand): zinc-binding dehydrogenase. predicted role: biosynthetic, additional; domain order PKS_ER
babR8 (QXL90853.1; 210 aa, - strand): TetR family transcriptional regulator. predicted role: regulatory
QXL90854.1 (119 aa, + strand): hypothetical protein
QXL90855.1 (72 aa, + strand): hypothetical protein

References: PMID 34180937